MNXR201878: reaction in the MetaNetX namespace

Reaction: PMF [side 1] + L-aspartate [side 2] + phosphate [side 1] = PMF [side 2] + L-aspartate [side 1] + phosphate [side 2]
Mass and charge balanced. Transport between compartments.
Compounds:
- PMF (MNXM01; mnx:PMF), H, charge 1, SMILES [H+]
- L-aspartate (MNXM1364497; chebi:29991), C4H6NO4, charge -1, SMILES [NH3+][C@@H](CC(=O)[O-])C(=O)[O-]
- phosphate (MNXM9; chebi:43474), HO4P, charge -2, SMILES [H]OP(=O)([O-])[O-]

The same reaction in each source database:
- Rhea 73307: L-aspartate(out) + phosphate(in) + H(+)(in) = L-aspartate(in) + phosphate(out) + H(+)(out)
